Rpl30: innate immunity interactions
Curated in InnateDB. Organism: Mus musculus.

- Eed interacts with Rpl30 (physical association). coimmunoprecipitation, stem cell, embryo, PMID 24457600; affinity chromatography technology, PMID 24457600